A KEGG ortholog group

## Pathways
  Biofilm formation - Vibrio cholerae (map05111)

This ortholog is accessory colonization factor AcfD.
KEGG ortholog K10939
Symbol: acfD

## Genes in model organisms
  Escherichia coli K-12 MG1655: yghJ

## References
  Hughes KJ et al. Sequence analysis of the Vibrio cholerae acfD gene reveals the presence of an overlapping reading frame, orfZ, which encodes a protein that shares sequence similarity to the FliA and FliC products of Salmonella. Gene 146:79-82 (1994) PMID:8063108
